Organism: Homo sapiens
Type: enzyme
Specific function: Seems to have an immune potentiation function

## Associated metabolites
PS(16:0/16:0); PS(18:0/18:1(9Z)); PS(18:0/20:0); PS(18:0/20:4(8Z,11Z,14Z,17Z)); PS(18:0/22:5(7Z,10Z,13Z,16Z,19Z)); PS(18:0/22:6(4Z,7Z,10Z,13Z,16Z,19Z)); PS(14:0/14:0); PS(14:0/14:1(9Z)); PS(14:0/16:0); PS(14:0/16:1(9Z)); PS(14:0/18:0); PS(14:0/18:1(9Z)); PS(14:0/18:2(9Z,12Z)); PS(14:0/18:3(9Z,12Z,15Z)); PS(14:0/20:3(8Z,11Z,14Z)); PS(14:0/20:4(5Z,8Z,11Z,14Z)); PS(14:0/22:6(4Z,7Z,10Z,13Z,16Z,19Z)); PS(14:1(9Z)/14:0); PS(14:1(9Z)/14:1(9Z)); PS(14:1(9Z)/16:0); PS(14:1(9Z)/16:1(9Z)); PS(14:1(9Z)/18:0); PS(14:1(9Z)/18:1(9Z)); PS(14:1(9Z)/18:2(9Z,12Z)); PS(14:1(9Z)/18:3(9Z,12Z,15Z)); PS(14:1(9Z)/20:3(8Z,11Z,14Z)); PS(14:1(9Z)/20:4(5Z,8Z,11Z,14Z)); PS(14:1(9Z)/22:6(4Z,7Z,10Z,13Z,16Z,19Z)); PS(16:0/14:0); PS(16:0/14:1(9Z)); PS(16:0/16:1(9Z)); PS(16:0/18:0); PS(16:0/18:1(9Z)); PS(16:0/18:2(9Z,12Z)); PS(16:0/18:3(9Z,12Z,15Z)); PS(16:0/20:3(8Z,11Z,14Z)); PS(16:0/20:4(5Z,8Z,11Z,14Z)); PS(16:0/22:6(4Z,7Z,10Z,13Z,16Z,19Z)); PS(16:1(9Z)/14:0); PS(16:1(9Z)/14:1(9Z)); PS(16:1(9Z)/16:0); PS(16:1(9Z)/16:1(9Z)); PS(16:1(9Z)/18:0); PS(16:1(9Z)/18:1(9Z)); PS(16:1(9Z)/18:2(9Z,12Z)); PS(16:1(9Z)/18:3(9Z,12Z,15Z)); PS(16:1(9Z)/20:3(8Z,11Z,14Z)); PS(16:1(9Z)/20:4(5Z,8Z,11Z,14Z)); PS(16:1(9Z)/22:6(4Z,7Z,10Z,13Z,16Z,19Z)); PS(18:0/14:0); PS(18:0/14:1(9Z)); PS(18:0/16:0); PS(18:0/16:1(9Z)); PS(18:0/18:0); PS(18:0/18:2(9Z,12Z)); PS(18:0/18:3(9Z,12Z,15Z)); PS(18:0/20:3(8Z,11Z,14Z)); PS(18:0/20:4(5Z,8Z,11Z,14Z)); PS(18:1(9Z)/14:0); PS(18:1(9Z)/14:1(9Z)); PS(18:1(9Z)/16:0); PS(18:1(9Z)/16:1(9Z)); PS(18:1(9Z)/18:0); PS(18:1(9Z)/18:1(9Z)); PS(18:1(9Z)/18:2(9Z,12Z)); PS(18:1(9Z)/18:3(9Z,12Z,15Z)); PS(18:1(9Z)/20:3(8Z,11Z,14Z)); PS(18:1(9Z)/20:4(5Z,8Z,11Z,14Z)); PS(18:1(9Z)/22:6(4Z,7Z,10Z,13Z,16Z,19Z)); PS(18:2(9Z,12Z)/14:0); PS(18:2(9Z,12Z)/14:1(9Z)); PS(18:2(9Z,12Z)/16:0); PS(18:2(9Z,12Z)/16:1(9Z)); PS(18:2(9Z,12Z)/18:0); PS(18:2(9Z,12Z)/18:1(9Z)); PS(18:2(9Z,12Z)/18:2(9Z,12Z)); PS(18:2(9Z,12Z)/18:3(9Z,12Z,15Z)); PS(18:2(9Z,12Z)/20:3(8Z,11Z,14Z)); PS(18:2(9Z,12Z)/20:4(5Z,8Z,11Z,14Z)); PS(18:2(9Z,12Z)/22:6(4Z,7Z,10Z,13Z,16Z,19Z)); PS(18:3(9Z,12Z,15Z)/14:0); PS(18:3(9Z,12Z,15Z)/14:1(9Z)); PS(18:3(9Z,12Z,15Z)/16:0); PS(18:3(9Z,12Z,15Z)/16:1(9Z)); PS(18:3(9Z,12Z,15Z)/18:0); PS(18:3(9Z,12Z,15Z)/18:1(9Z)); PS(18:3(9Z,12Z,15Z)/18:2(9Z,12Z)); PS(18:3(9Z,12Z,15Z)/18:3(9Z,12Z,15Z)); PS(18:3(9Z,12Z,15Z)/20:3(8Z,11Z,14Z)); PS(18:3(9Z,12Z,15Z)/20:4(5Z,8Z,11Z,14Z)); PS(18:3(9Z,12Z,15Z)/22:6(4Z,7Z,10Z,13Z,16Z,19Z)); PS(20:3(8Z,11Z,14Z)/14:0); PS(20:3(8Z,11Z,14Z)/14:1(9Z)); PS(20:3(8Z,11Z,14Z)/16:0); PS(20:3(8Z,11Z,14Z)/16:1(9Z)); PS(20:3(8Z,11Z,14Z)/18:0); PS(20:3(8Z,11Z,14Z)/18:1(9Z)); PS(20:3(8Z,11Z,14Z)/18:2(9Z,12Z)); PS(20:3(8Z,11Z,14Z)/18:3(9Z,12Z,15Z)); PS(20:3(8Z,11Z,14Z)/20:3(8Z,11Z,14Z)); PS(20:3(8Z,11Z,14Z)/20:4(5Z,8Z,11Z,14Z)); PS(20:3(8Z,11Z,14Z)/22:6(4Z,7Z,10Z,13Z,16Z,19Z)); PS(20:4(5Z,8Z,11Z,14Z)/14:0); PS(20:4(5Z,8Z,11Z,14Z)/14:1(9Z)); PS(20:4(5Z,8Z,11Z,14Z)/16:0); PS(20:4(5Z,8Z,11Z,14Z)/16:1(9Z)); PS(20:4(5Z,8Z,11Z,14Z)/18:0); PS(20:4(5Z,8Z,11Z,14Z)/18:1(9Z)); PS(20:4(5Z,8Z,11Z,14Z)/18:2(9Z,12Z)); PS(20:4(5Z,8Z,11Z,14Z)/18:3(9Z,12Z,15Z)); PS(20:4(5Z,8Z,11Z,14Z)/20:3(8Z,11Z,14Z)); PS(20:4(5Z,8Z,11Z,14Z)/20:4(5Z,8Z,11Z,14Z)); PS(20:4(5Z,8Z,11Z,14Z)/22:6(4Z,7Z,10Z,13Z,16Z,19Z)); PS(22:6(4Z,7Z,10Z,13Z,16Z,19Z)/14:0); PS(22:6(4Z,7Z,10Z,13Z,16Z,19Z)/14:1(9Z)); PS(22:6(4Z,7Z,10Z,13Z,16Z,19Z)/16:0); PS(22:6(4Z,7Z,10Z,13Z,16Z,19Z)/16:1(9Z)); PS(22:6(4Z,7Z,10Z,13Z,16Z,19Z)/18:0); PS(22:6(4Z,7Z,10Z,13Z,16Z,19Z)/18:1(9Z)); PS(22:6(4Z,7Z,10Z,13Z,16Z,19Z)/18:2(9Z,12Z)); PS(22:6(4Z,7Z,10Z,13Z,16Z,19Z)/18:3(9Z,12Z,15Z)); PS(22:6(4Z,7Z,10Z,13Z,16Z,19Z)/20:3(8Z,11Z,14Z)); PS(22:6(4Z,7Z,10Z,13Z,16Z,19Z)/20:4(5Z,8Z,11Z,14Z)); PS(22:6(4Z,7Z,10Z,13Z,16Z,19Z)/22:6(4Z,7Z,10Z,13Z,16Z,19Z))

## References
PMID 15489334, PMID 18669648, PMID 18691976, PMID 17081983, PMID 18220336, PMID 16554811, PMID 11691816

Protein: Protein kinase C delta-binding protein (gene PRKCDBP, UniProt Q969G5, HMDBP10945, locus 11p15.4); also called Cavin-3, Serum deprivation response factor-related gene product that binds to C-kinase, hSRBC